Text mining of the figure suggests these Danio rerio genes: ctnnb1, tnfa, lat
Text mining of the figure suggests these Homo sapiens genes: CTNNB1, SIX3, ASCL1, LAT
Text mining of the figure suggests these Mus musculus genes: Ctnnb1, Asc1, Six3, Ascl1, Lat

Caption: Pathways to retinal regeneration. (A) Zebrafish are able to completely regenerate their retina via Müller glia. In the uninjured retina, Müller glia is kept quiescent by inhibiting the expression of the genes that control regeneration through Notch signaling and repression by the transcription factor Six3b and the microRNA let7, amongst others. During retinal injury, cell death and inflammation lead to the release of cytokines and growth factors (especially TNFα), which activate receptors and kinases in the Müller glia, leading to activation of β-catenin and phosphorylation of the transcription factor Stat3, which in turns leads to the production of the transcription factor ascl1 and lin28 microRNA, and the activation of the genes that control Müller glia division and dedifferentiation. lin28 also inhibits the production of let7, releasing the inhibition of this pathway. Expression of the transcription factor Pax6b (normally inhibited by the microRNA mi203), allows the amplification and production of retinal progenitors which are then able to redifferentiate into any retinal neurons or Müller glial cells. (B) In medaka fish, lack of production of Sox2 after the production of retinal progenitors restricts their fate to photoreceptors and does not allow the production of other cell types, including new Müller glia. (C) In mice and other mammals, retinal injury does not lead to expression of ascl1 and the rest of regeneration-related genes. Instead Müller glia activate the production of intermediate filaments and increase their size (reactive gliosis) and do not lead to the production of new retinal cells or injury repair. (D) Retinal regeneration can be stimulated in mice by artificially overexpressing ascl1 and inhibiting epigenetic changes (histone deacetylation in particular). With this treatment, Müller glial cells are able to divide and produce retinal progenitors, but their fate is restricted to bipolar and amacrine cells.
Paper: Leveraging Zebrafish to Study Retinal Degenerations. Juan M. Angueyra, et al. Front Cell Dev Biol. 2018;6:110. PMC6156122, F2
Pathway figure: Pathways to retinal regeneration
